Candidate Homo sapiens genes, from OCR of the figure and alias matching: SMURF1, SMURF2, SMAD6, SMAD7, SMAD2, SMAD3, SMAD5, SMAD1, RUNX2

Caption: Alterations in transforming growth factor beta signaling cause changes in chondrocyte differentiation and osteoarthritis development. Transforming growth factor beta (TGFβ) can either signal by the Smad2/3 route (canonical) or the Smad1/5/8 route. Smad2/3 and Smad1/5/8 form a complex with Smad4 that enters the nucleus and modulates gene expression and Runx2 function. The signaling by Smad2/3 and Smad1/5/8 is differentially modified by a number of intracellular molecules. Both Smad routes are blocked by Smad7, while Smad6 blocks preferentially the Smad1/5/8 pathway [,]. wnt signaling modifies these pathways by stabilization of Smad1/5/8 []. Smurf1 and Smurf2 are E3 ubiquitin ligases that inhibit Smad signaling. Smurf1 triggers the degradation of Smad1/5/8 while Smurf2 stimulates mainly the degradation of Smad2/3 []. Mitogen-activated protein kinases (MAPKs) modulate the stability and degradation of the Smads by phosphorylation of these molecules [].
Paper: A role for age-related changes in TGFβ signaling in aberrant chondrocyte differentiation and osteoarthritis. Peter M van der Kraan, et al. Arthritis Res Ther. 2010;12(1):201-201. PMC2875624, Figure 1
Pathway figure: Alterations in transforming growth factor beta signaling cause changes in chondrocyte differentiation and osteoarthritis development
